MNXR160286: Phosphatidate phosphatase (18:1(9Z)/14:0)

Reaction: 1,2-Diacyl-sn-glycerol(18:1(9Z)/14:0) (MNXM1091541) + phosphate (MNXM9) = 1-9-octadecenoyl-2-tetradecanoyl-sn-glycerol-3-phosphate (MNXM1093553) + H2O (WATER)
Not balanced or not checked.
Compounds:
- 1,2-Diacyl-sn-glycerol(18:1(9Z)/14:0) (MNXM1091541; biggM:12dgr1819Z140)
- phosphate (MNXM9; chebi:43474), HO4P, charge -2, SMILES [H]OP(=O)([O-])[O-]
- 1-9-octadecenoyl-2-tetradecanoyl-sn-glycerol-3-phosphate (MNXM1093553; biggM:pa1819Z140)
- H2O (WATER; mnx:WATER), H2O, charge 0, SMILES [H]O[H]

The same reaction in each source database:
- BiGG PAPA_OLE_MYRS_c (Phosphatidate phosphatase (18:1(9Z)/14:0)): Phosphate + 1,2-Diacyl-sn-glycerol(18:1(9Z)/14:0) = H2O H2O + 1-9-octadecenoyl-2-tetradecanoyl-sn-glycerol-3-phosphate
